ADP-L-glycero-beta-D-manno-heptose biosynthesis in Haemophilus influenzae (strain PittEE)

Class: Nucleotide-sugar biosynthesis

Sub-pathway: ADP-L-glycero-beta-D-manno-heptose from D-glycero-beta-D-manno-heptose 7-phosphate
Step 1 of 4: Bifunctional protein HldE, gene hldE (CGSHiEE_05200), UniProt A5UCC3, EC 2.7.1.167, 2.7.7.70
  D-glycero-beta-D-manno-heptose 7-phosphate + ATP = D-glycero-beta-D-manno-heptose 1,7-bisphosphate + ADP + H(+) [RHEA:27473]
  D-glycero-beta-D-manno-heptose 1-phosphate + ATP + H(+) = ADP-D-glycero-beta-D-manno-heptose + diphosphate [RHEA:27465]
  Function: Catalyzes the phosphorylation of D-glycero-D-manno-heptose 7-phosphate at the C-1 position to selectively form D-glycero-beta-D-manno-heptose-1,7-bisphosphate.
  Function: Catalyzes the ADP transfer from ATP to D-glycero-beta-D-manno-heptose 1-phosphate, yielding ADP-D-glycero-beta-D-manno-heptose.
  Evidence for the pathway: by sequence model
Step 3 of 4: Bifunctional protein HldE, gene hldE (CGSHiEE_05200), UniProt A5UCC3, EC 2.7.1.167, 2.7.7.70
  D-glycero-beta-D-manno-heptose 7-phosphate + ATP = D-glycero-beta-D-manno-heptose 1,7-bisphosphate + ADP + H(+) [RHEA:27473]
  D-glycero-beta-D-manno-heptose 1-phosphate + ATP + H(+) = ADP-D-glycero-beta-D-manno-heptose + diphosphate [RHEA:27465]
  Evidence for the pathway: by sequence model
